Measured equilibrium constants and enthalpies of enzyme-catalysed reactions
GTP(aq) + IMP(aq) + L-aspartate(aq) = GDP(aq) + phosphate(aq) + adenylosuccinate(aq)
  Fromm H.J.; Biochim. Biophys. Acta; 29 255 (1958). Method: spectrophotometry. Buffer: glycine (0.071 mol dm-3).
  - K' 2.9, T 310.15 K, pH 8, rating C

Thermodynamics of the reactions of adenylosuccinate synthase (EC 6.3.4.4), NIST TECRDB.